EC 1.3.1.62: pimeloyl-CoA dehydrogenase

Reaction catalysed:
- 6-carboxyhexanoyl-CoA + NAD(+) = 6-carboxyhex-2-enoyl-CoA + NADH + H(+)
Comments:
- Involved in the benzoate degradation (anaerobic) pathway in bacteria.
Class: Oxidoreductases (EC 1.-.-.-) > Acting on the CH-CH group of donors (EC 1.3.-.-) > With NAD(+) or NADP(+) as acceptor (EC 1.3.1.-)
Rhea reactions: 6-carboxyhexanoyl-CoA + NAD(+) = 6-carboxyhex-2-enoyl-CoA + NADH + H(+) (RHEA:19665)
